Organism: Escherichia coli K-12
EC: 2.7.2.2

Reactions catalysed:
Carbamoyl phosphate + Adenosine diphosphate + 2 Hydrogen Ion => Ammonium + Adenosine triphosphate + Carbon dioxide

Enzyme or complex: predicted carbamate kinase (putative carbonate kinase, ybcF, UniProt P37306)